Causal influence of basal ganglia pathways on sleep and wake states: limbic and motor circuitry
Motivation meets sleep: tuning arousal via nucleus accumbens and Basal Ganglia circuits. Fares J. P. Sayegh, et al. NPJ Biol Timing Sleep. 2025;2(NA). PMC12912427, F1

This schematic illustrates the functional organization of the basal ganglia’s limbic pathway (left) and motor pathway (right) in relation to sleep–wake control. Solid red and blue arrows represent causally demonstrated wake- and sleep-promoting circuits, respectively. Dashed gray arrows indicate anatomically established connections that are potentially relevant to sleep/wake regulation, though their functional impact remains to be determined. Cx cortex, D1- MSNs Medium spiny neurons-expressing dopamine D1 receptors, D2-MSNs Medium spiny neurons-expressing dopamine D2 receptors, DA Dopaminergic neurons, DS Dorsal striatum, GAD2 Glutamate decarboxylase 2 expressing neurons, Glu Glutamatergic neurons, GPe External part of the Globus Pallidus, GPi Internal part of the Globus Pallidus, HA Histaminergic cells, Hcrt Hypocretin-expressing neurons, Hipp Hippocampus, LHA Lateral Hypothalamic Area, MCH Melanin concentrating hormone-expressing neurons, NAc Nucleus Accumbens, SNc Substantia Nigra pars Compacta, SNr Substantia Nigra pars Reticulata, TMN Tuberomammillary Nucleus, VP Ventral Pallidum, VTA Ventral Tegmental Area, PV Parvalbumin neurons
